A drug

## Properties
* Formula: C26H26F3N3O3. 2H3PO4
* Exact mass: 681.1464
* Mol weight: 681.49

## Efficacy
* Antineoplastic, Smoothened receptor antagonist

## Diseases
* Basal cell carcinoma

## Targets
* SMO

## Pathways of the targets
* Hedgehog signaling pathway (hsa04340)
* Pathways in cancer (hsa05200)
* Basal cell carcinoma (hsa05217)

## Metabolism
* Enzyme: CYP3A

## Class
* Antineoplastic
* DG01566  Hedgehog signaling inhibitor
* Metabolizing enzyme substrate
* DG01633  CYP3A/CYP3A4 substrate

The drug described above: Sonidegib phosphate (USAN)
KEGG drug D10729
Also called: Sonidegib diphosphate; Odomzo (TN)

## Classification
* Anatomical Therapeutic Chemical (ATC) classification > L ANTINEOPLASTIC AND IMMUNOMODULATING AGENTS > L01 ANTINEOPLASTIC AGENTS > L01X OTHER ANTINEOPLASTIC AGENTS > L01XJ Hedgehog pathway inhibitors > L01XJ02 Sonidegib
* USP drug classification > Antineoplastics > Molecular Target Inhibitors > Hedgehog Pathway Inhibitors > Sonidegib
* Drug groups > Antineoplastic > DG01566  Hedgehog signaling inhibitor > DG01854  Sonidegib
* Drug groups > Metabolizing enzyme substrate > DG01633  CYP3A/CYP3A4 substrate > DG01854  Sonidegib
* Target-based classification of drugs > G Protein-coupled receptors > Frizzled / Smoothened family > Smoothened > SMO
* New drug approvals in the USA [br08319.html] > New molecular entities and new therapeutic biological products
* New drug approvals in Europe [br08329.html] > European public assessment reports (EPAR) authorised medicine
* New drug approvals in the USA, Europe and Japan [br08328.html] > Approval dates by FDA, EMA and PMDA
* Drug metabolizing enzymes and transporters [br08309.html] > Drug metabolizing enzymes

## Comment
* ATC code: L01XJ02
* Chemical structure group: DG01854
* Product (DG01854): D10729<US>

## Cross-references
* CAS: 1218778-77-8
* PubChem: 254741690
* ChEBI: 90864
